Reaction: Acetyl-CoA + Butirosin A <-> Coenzyme A + N6'-Acetylbutirosin A (SABIO-RK)

Enterococcus faecalis: Acyltransferases (EC 2.3.1), aacA-aphD (P0A0C2). Source: Prodigious substrate specificity of AAC(6')-APH(2''), an aminoglycoside antibiotic resistance determinant in enterococci and staphylococci (PMID 10021417).
  - Butirosin A + Acetyl-CoA => Coenzyme A + N6'-Acetylbutirosin A; rate law Michaelis-Menten; recombinant; pH 7; kcat 1.27 ± 0.06 s^-1, Km(Butirosin A) 2.58e-05 ± 2.7e-06 M, concentration(unknown compound) 0.0008 mg/ml, kcat/Km(Butirosin A) 4.92e+04 M^-1 s^-1, concentration(Acetyl-CoA) 0.0001 M